Equation: all-trans-8'-apo-beta-carotenal + O2 = (2E,4E,6E)-2,6-dimethylocta-2,4,6-trienedial + all-trans-retinal
Participants:
- all-trans-8'-apo-beta-carotenal [8'-apo-β,ψ-caroten-8'-al]: CHEBI:53154; formula C30H40O, charge 0; SMILES CC1=C(/C=C/C(C)=C/C=C/C(C)=C/C=C/C=C(C)/C=C/C=C(\C)C=O)C(C)(C)CCC1
- O2 [dioxygen]: CHEBI:15379; formula O2, charge 0; SMILES O=O
- (2E,4E,6E)-2,6-dimethylocta-2,4,6-trienedial [2,6-dimethylocta-2,4,6-trienedial]: CHEBI:53155; formula C10H12O2, charge 0; SMILES C/C(C=O)=C\C=C\C(C)=C\C=O
- all-trans-retinal: CHEBI:17898; formula C20H28O, charge 0; SMILES CC1=C(/C=C/C(C)=C/C=C/C(C)=C/C=O)C(C)(C)CCC1
Reaction SMILES (left to right): [H]C(=O)/C(C)=C/C=C/C(C)=C/C=C/C=C(C)/C=C/C=C(C)/C=C/C1=C(C)CCCC1(C)C.O=O>>[H]C(=O)/C=C(C)/C=C/C=C(\C)C([H])=O.[H]C(=O)/C=C(C)/C=C/C=C(C)/C=C/C1=C(C)CCCC1(C)C
Status: approved, chemically balanced.

Enzymes curated in Swiss-Prot (1 proteins, 1 organisms):
- Synechocystis sp. (strain ATCC 27184 / PCC 6803 / Kazusa): sll1541 (P74334; experimental; PMID:15686550)

Literature: PMID:15821095, PMID:15686550

Enzyme classification: EC 1.13.11.75, all-trans-8'-apo-beta-carotenal 15,15'-oxygenase
Gene Ontology function: GO:0102162 all-trans-8'-apo-beta-carotenal 15,15'-oxygenase activity
Cross-references: MetaCyc RXN-11783; KEGG R09601
Rhea entry RHEA:26385.
